Signaling pathways involved in keratinocyte growth and differentiation that are perturbed by SbIII and AsIII
Parallel responses of human epidermal keratinocytes to inorganic SbIII and AsIII. Marjorie A. Phillips, et al. Environ Chem. 2016;13(6):963-970. PMC5507681, Fig 8

Signaling pathways involved in keratinocyte growth and differentiation that are perturbed by SbIII and AsIII. Green arrows indicate positive signaling and red lines indicate repression of signaling. The two wavy lines represent nuclear DNA, and thick arrows show RNA transcripts from the indicated genes. Not indicated is the NRF2 pathway.

Text mining of the figure suggests these Homo sapiens genes: EGF, NOTCH1, EGFR, LRIG1, FOXN1, KRT1
